MNXR202022: reaction in the MetaNetX namespace

Reaction: [(1'E)-3'-hydroxy-3',7'-dimethylocta-1',6'-dien-1'-yl]-quinolinone B (MNXM1378076) + H(+) (MNXM1) + O2 (MNXM735438) + NADPH (MNXM738702) = [(1'E)-5'-(3',3'-dimethyloxiran-2'-yl)-3'-hydroxy-3'-methylpent-1'-en-1'-yl]-quinolinone B (MNXM1378077) + NADP(+) (MNXM5) + H2O (WATER)
Mass and charge balanced.
Compounds:
- [(1'E)-3'-hydroxy-3',7'-dimethylocta-1',6'-dien-1'-yl]-quinolinone B (MNXM1378076; chebi:193078), C27H33NO6, charge 0, SMILES COC1=CC=C([C@@]2(O)C3=C(C=CC(/C=C/C(C)(O)CCC=C(C)C)=C3O)NC(=O)[C@@H]2OC)C=C1
- H(+) (MNXM1; mnx:PROTON), H, charge 1, SMILES [H+]
- O2 (MNXM735438; chebi:15379), O2, charge 0, SMILES O=O
- NADPH (MNXM738702; chebi:57783), C21H26N7O17P3, charge -4, SMILES NC(=O)C1=CN([C@@H]2O[C@H](COP(=O)([O-])OP(=O)([O-])OC[C@H]3O[C@@H](N4C=NC5=C4N=CN=C5N)[C@H](OP(=O)([O-])[O-])[C@@H]3O)[C@@H](O)[C@H]2O)C=CC1
- [(1'E)-5'-(3',3'-dimethyloxiran-2'-yl)-3'-hydroxy-3'-methylpent-1'-en-1'-yl]-quinolinone B (MNXM1378077; chebi:193079), C27H33NO7, charge 0, SMILES COC1=CC=C([C@@]2(O)C3=C(C=CC(/C=C/C(C)(O)CCC4OC4(C)C)=C3O)NC(=O)[C@@H]2OC)C=C1
- NADP(+) (MNXM5; chebi:58349), C21H25N7O17P3, charge -3, SMILES NC(=O)C1=CC=C[N+]([C@@H]2O[C@H](COP(=O)([O-])OP(=O)([O-])OC[C@H]3O[C@@H](N4C=NC5=C4N=CN=C5N)[C@H](OP(=O)([O-])[O-])[C@@H]3O)[C@@H](O)[C@H]2O)=C1
- H2O (WATER; mnx:WATER), H2O, charge 0, SMILES [H]O[H]

The same reaction in each source database:
- MetaCyc RXN-23343: (2E)-4,8-dimethyl-4-hydroxynona-2,7-dienyl-quinolinone B + dioxygen + NADPH + H+ => (4E)-1-(3,3-dimethyloxiran-2-yl)-3-hydroxy-3-methylhex-4-en-6-yl-quinolinone B + H2O + NADP+
- Rhea 74011: [(1'E)-3'-hydroxy-3',7'-dimethylocta-1',6'-dien-1'-yl]-quinolinone B + NADPH + O2 + H(+) = [(1'E)-5'-(3',3'-dimethyloxiran-2'-yl)-3'-hydroxy-3'-methylpent-1'-en-1'-yl]-quinolinone B + NADP(+) + H2O
